MNXR198302: Deoxyuridine phosphorylase

Reaction: 2-deoxy-alpha-D-ribose 1-phosphate + uracil = 2'-deoxyuridine + phosphate
Mass and charge balanced.
Compounds:
- 2-deoxy-alpha-D-ribose 1-phosphate (MNXM1108138; chebi:57259), C5H9O7P, charge -2, SMILES O=P([O-])([O-])O[C@@H]1C[C@H](O)[C@@H](CO)O1
- uracil (MNXM1368456; chebi:17568), C4H4N2O2, charge 0, SMILES O=C1C=CNC(=O)N1
- 2'-deoxyuridine (MNXM492; chebi:16450), C9H12N2O5, charge 0, SMILES O=C1C=CN([C@H]2C[C@H](O)[C@@H](CO)O2)C(=O)N1
- phosphate (MNXM9; chebi:43474), HO4P, charge -2, SMILES [H]OP(=O)([O-])[O-]
EC numbers: 2.4.2.1 (purine-nucleoside phosphorylase); 2.4.2.2 (pyrimidine-nucleoside phosphorylase); 2.4.2.3 (uridine phosphorylase); 2.4.2.4 (thymidine phosphorylase)

The same reaction in each source database:
- BiGG DURIPP (Deoxyuridine phosphorylase): 2-Deoxy-D-ribose 1-phosphate + Uracil = Deoxyuridine + Phosphate
- BiGG DURIPP_1 (Deoxyuridine phosphorylase): 2-Deoxy-D-ribose 1-phosphate + Uracil = Deoxyuridine + H+ + Phosphate
- KEGG R02484 (deoxyuridine:orthophosphate 2-deoxy-D-ribosyltransferase; deoxyuridine:orthophosphate ribosyltransferase): Deoxyuridine + Orthophosphate <=> Uracil + 2-Deoxy-D-ribose 1-phosphate
- MetaCyc URA-PHOSPH-RXN: 2'-deoxyuridine + phosphate <=> 2-deoxy-alpha-D-ribose 1-phosphate + uracil
- Rhea 22824: 2'-deoxyuridine + phosphate = 2-deoxy-alpha-D-ribose 1-phosphate + uracil
- SABIO-RK 511: Phosphate + 2'-Deoxyuridine = Uracil + 2-Deoxy-D-ribose 1-phosphate
- VMH DURIPP: hydrogenphosphate + Deoxyuridine => 2-Deoxy-D-ribose 1-phosphate + uracil
